Type: protein
Organism: Homo sapiens

Targets:
[this protein] up-regulates XIAP by binding. PMID 15218035
[this protein] down-regulates CASP3 by binding. PMID 10587640, PMID 9850056
[this protein] down-regulates CASP9 by binding. PMID 11069302
[this protein] down-regulates DIABLO by binding. PMID 17546047
[this protein] is a component of CPC (complex). PMID 23175282

Regulator: BIRC5
Identifier: O15392
Protein name: Baculoviral IAP repeat-containing protein 5